Reaction: ATP + Coenzyme A + trans-Cinnamate <-> Diphosphate + AMP + Cinnamoyl-CoA (SABIO-RK)

Arabidopsis thaliana: 4-coumarate---CoA ligase (EC 6.2.1.12), 4CL1 (Q42524). Source: Three 4-coumarate:coenzyme A ligases in Arabidopsis thaliana represent two evolutionarily divergent classes in angiosperms (PMID 10417722).
  - trans-Cinnamate + Coenzyme A + ATP => AMP + Cinnamoyl-CoA + Diphosphate; rate law Michaelis-Menten; recombinant; pH 7.8, 22 °C; concentration(trans-Cinnamate) 0.0001 to 0.004 M, Vmax 1.16e-09 katal l^-1, Km(trans-Cinnamate) 0.00632 M
Arabidopsis thaliana: 4-coumarate---CoA ligase (EC 6.2.1.12), 4CL2 (Q9S725). Source: Three 4-coumarate:coenzyme A ligases in Arabidopsis thaliana represent two evolutionarily divergent classes in angiosperms (PMID 10417722).
  - trans-Cinnamate + Coenzyme A + ATP => Diphosphate + Cinnamoyl-CoA + AMP; rate law Michaelis-Menten; recombinant; pH 7.8, 22 °C; Km(trans-Cinnamate) 0.00663 M, Vmax 6e-11 katal l^-1, concentration(trans-Cinnamate) 0.0001 to 0.004 M
Arabidopsis thaliana: 4-coumarate---CoA ligase (EC 6.2.1.12), 4CL2 (Q9S725). Source: 4-Coumarate:coenzyme A ligase has the catalytic capacity to synthesize and reuse various (di)adenosine polyphosphates (PMID 12644689).
  - trans-Cinnamate + ATP + Coenzyme A => Diphosphate + Cinnamoyl-CoA + AMP; rate law Michaelis-Menten; recombinant; pH 7.8, 22 °C; concentration(trans-Cinnamate) 0.0001 to 0.004 M, Km(trans-Cinnamate) 0.00635 ± 0.0007 M, Vmax 0.00019 ± 2.7e-05 katal g^-1
  - ATP + Coenzyme A + trans-Cinnamate => Cinnamoyl-CoA + AMP + Diphosphate
Arabidopsis thaliana: 4-coumarate---CoA ligase (EC 6.2.1.12), 4CL3 (Q9S777). Source: Three 4-coumarate:coenzyme A ligases in Arabidopsis thaliana represent two evolutionarily divergent classes in angiosperms (PMID 10417722).
  - trans-Cinnamate + ATP + Coenzyme A => Cinnamoyl-CoA + Diphosphate + AMP; rate law Michaelis-Menten; recombinant; pH 7.8, 22 °C; Vmax 3.1e-10 katal l^-1, concentration(trans-Cinnamate) 0.0001 to 0.004 M, Km(trans-Cinnamate) 0.00207 M